Organisms with evidence: Arabidopsis thaliana
Source: PlantCyc 17.0

Steps:
1. α,α-trehalose + H2O => β-D-glucopyranose + α-D-glucopyranose (EC 3.2.1.28)
   enzyme: trehalase [Arabidopsis thaliana], encoded by TRE1 (AT4G24040); located in plasma membrane (sensu Viridiplantae)
2. D-glucopyranose + ATP => D-glucopyranose 6-phosphate + ADP + H+ (EC 2.7.1.1, 2.7.1.2)
   enzyme: glucokinase [Arabidopsis thaliana], encoded by AT1G50460, AT3G20040, AT4G37840
   enzyme: glucokinase//fructokinase [Arabidopsis thaliana], encoded by AT1G47840
   enzyme: hexokinase [Arabidopsis thaliana], encoded by HXK1 (AT4G29130); evidence: PMID 10402427, 9014361, 16376570. Note: The Arabidopsis thaliana gene HXK1 was selected for its ability to complement the phenotype of the hxk1 hxk2 yeast double mutant, which completely lacks hexokinase (HXK) activity. The gene allowed the recombinant yeast strains to grown on media supplemented with fructose. In spite of their ability to confer fructose utilization to the recombinant yeast, the enzyme encoded by this gene is unlikely to be a fructokinase as it is able to phosphorylate glucose (data not shown ). However, a later study showed that the enzyme was indeed able to catalyze the phosphorylation of both glucose and fructose, although the enzyme shows a definite preference for the former.
   enzyme: hexokinase [Nicotiana tabacum], encoded by Hxk2; evidence: PMID 15670855. Note: A cDNA was isolated from a cDNA library of Nicotiana tabacum leaves. The protein was shown to be targeted to the stroma of tobacco chloroplasts in in vitro assays. The protein is processed from a precursor size of 55 kDa to a mature size of 52 kDa. The gene, placed under control of the constitutive 35S CaMV promoter, was transformed into tobacco plants where it was shown to lead to up to sixfold increase in hexokinase activity. The enzyme activity was tested for its substrate specificity. The enzyme was shown to be able to catalyze the phosphorylation of glucose, fructose and mannose.
   enzyme: hexokinase [Arabidopsis thaliana], encoded by HXK2 (AT2G19860); evidence: PMID 9014361, 10402427. Note: The Arabidopsis thaliana gene HXK2 was selected for its ability to complement the phenotype of the hxk1 hxk2 yeast double mutant, which completely lacks hexokinase (HXK) activity. The gene allowed the recombinant yeast strains to grown on media supplemented with fructose. In spite of their ability to confer fructose utilization to the recombinant yeast, the enzyme encoded by this gene is unlikely to be a fructokinase as it is able to phosphorylate glucose (data not shown in ). A later study showed that its paralog hexokinase//glucokinase//fructokinase was indeed able to catalyze the phosphorylation of both glucose and fructose, although the enzyme shows a definite preference for the former. This, however, has not been demonstrated for the enzyme encoded by HXK2.

Genes (8): TRE1, AT1G50460, AT1G47840, HXK1, Hxk2, AT3G20040, HXK2, AT4G37840

This is the pathway trehalose degradation II (cytosolic)

Identifier: PWY0-1182
Pathway class: Trehalose Degradation
Linked pathways: β-D-glucose 6-phosphate -> glycolysis I (from glucose 6-phosphate); α,α-trehalose -> trehalose biosynthesis I
References: PMID 11161063, 15667325, 9008394, 12118885

Summary:
General information: Until recently, the existence of α,α-trehalose (a disaccharide widespread among microorganisms and invertebrates and involved in stress protection, particularly with regard to desiccation, freezing, and heat stress), in vascular plants was under debate. However, trehalose has since been shown to be present in Arabidopsis [PMID 11161063, 11520870]. Trehalase, the enzyme activity that hydrolyses α,α-trehalose, is present in all organs of higher plants, with the highest activities in flowers. In Arabidopsis, trehalase activity is present in multiple tissues and it is particularly high in flowers [PMID 11161063]. In Arabidopsis, the formation of Clubroot, a disease characterized by stunted growth and by gall formation in the root system of infected plants, resulted in a strong increase in trehalase activity in the roots (including the hypocotyls) [PMID 12118885].
